Pathway: phosphatidylethanolamine biosynthesis
Organism: Clostridium tetani (strain Massachusetts / E88)

Class: Phospholipid metabolism

Sub-pathway: phosphatidylethanolamine from CDP-diacylglycerol
Step 2 of 2: Phosphatidylserine decarboxylase proenzyme, gene psd (CTC_00080), UniProt Q899T7, EC 4.1.1.65
  a 1,2-diacyl-sn-glycero-3-phospho-L-serine + H(+) = a 1,2-diacyl-sn-glycero-3-phosphoethanolamine + CO2 [RHEA:20828]
  Cofactors: pyruvate
  Location: Cell membrane; Peripheral membrane protein
  Evidence for the pathway: by sequence model
